Target: hsa-miR-200c
Organism: Homo sapiens
Identifier: MIMAT0000617

Regulation collected from pathway and interaction resources:
1. ZEB1 (Zinc finger E-box-binding homeobox 1) represses transcription of hsa-miR-200c [TransmiR; PMID 18829540, 22384255, 22908280, 24123265, 25178837, 27456471]
2. EZH2 (Histone-lysine N-methyltransferase EZH2) represses transcription of hsa-miR-200c [TransmiR; PMID 25017995, 25264103, 25542019]
3. HDAC2 (Histone deacetylase 2) represses transcription of hsa-miR-200c [TransmiR; PMID 23975430, 25791170]
4. SNAI2 (Zinc finger protein SNAI2) represses transcription of hsa-miR-200c [TransmiR; PMID 22370643, 23447531]
5. TP53 (Cellular tumor antigen p53) induces transcription of hsa-miR-200c [TransmiR; PMID 21336307, 21518799]
6. ZEB2 (Zinc finger E-box-binding homeobox 2) represses transcription of hsa-miR-200c [TransmiR; PMID 18829540, 22908280]
7. AKT2 (RAC-beta serine/threonine-protein kinase) regulates transcription of hsa-miR-200c [TransmiR; PMID 22809628]
8. ASCL2 (Achaete-scute homolog 2) represses transcription of hsa-miR-200c [TransmiR; PMID 25371200]
9. BMI1 (Polycomb complex protein BMI-1) represses transcription of hsa-miR-200c [TransmiR; PMID 27105531]
10. BMP4 (Bone morphogenetic protein 4) induces transcription of hsa-miR-200c [TransmiR; PMID 20621051]
11. EED (Polycomb protein EED) represses transcription of hsa-miR-200c [TransmiR; PMID 25264103]
12. EHMT2 (Histone-lysine N-methyltransferase EHMT2) represses transcription of hsa-miR-200c [TransmiR; PMID 25840984]
13. EP300 (Histone acetyltransferase p300) represses transcription of hsa-miR-200c [TransmiR; PMID 22384255]
14. ERG (Transcriptional regulator ERG) represses transcription of hsa-miR-200c [TransmiR; PMID 24186205]
15. FOXM1 (Forkhead box protein M1) represses transcription of hsa-miR-200c [TransmiR; PMID 24918286]
16. GATA3 (Trans-acting T-cell-specific transcription factor GATA-3) represses transcription of hsa-miR-200c [TransmiR; PMID 21403400]
17. GEMIN2 (Gem-associated protein 2) represses transcription of hsa-miR-200c [TransmiR; PMID 18829540]
18. GRHL2 (Grainyhead-like protein 2 homolog) induces transcription of hsa-miR-200c [TransmiR; PMID 26933170]
19. HNF4A (Hepatocyte nuclear factor 4-alpha) induces transcription of hsa-miR-200c [TransmiR; PMID 24766136]
20. JUN (Transcription factor Jun) represses transcription of hsa-miR-200c [TransmiR; PMID 27550813]
21. KAT2B (Histone acetyltransferase KAT2B) represses transcription of hsa-miR-200c [TransmiR; PMID 22384255]
22. KDM1A (Lysine-specific histone demethylase 1A) represses transcription of hsa-miR-200c [TransmiR; PMID 25791170]
23. KDM5B (Lysine-specific demethylase 5B) represses transcription of hsa-miR-200c [TransmiR; PMID 23759590]
24. KLF4 (Krueppel-like factor 4) regulates transcription of hsa-miR-200c [TransmiR; PMID 25791170]
25. KLF5 (Krueppel-like factor 5) induces transcription of hsa-miR-200c [TransmiR; PMID 24126055]
26. LIN28A (Protein lin-28 homolog A) represses transcription of hsa-miR-200c [TransmiR; PMID 19703396]
27. MUC1 (Mucin-1) represses transcription of hsa-miR-200c [TransmiR; PMID 24143167]
28. MYB (Transcriptional activator Myb) induces transcription of hsa-miR-200c [TransmiR; PMID 24067373]
29. MYC (Myc proto-oncogene protein) induces transcription of hsa-miR-200c [TransmiR; PMID 28029649]
30. NCOR1 (Nuclear receptor corepressor 1) represses transcription of hsa-miR-200c [TransmiR; PMID 25791170]
31. NFE2L2 (Nuclear factor erythroid 2-related factor 2) regulates transcription of hsa-miR-200c [TransmiR; PMID 22581777]
32. NR5A2 (Nuclear receptor subfamily 5 group A member 2) induces transcription of hsa-miR-200c [TransmiR; PMID 22100809]
33. PELP1 (Proline-, glutamic acid- and leucine-rich protein 1) represses transcription of hsa-miR-200c [TransmiR; PMID 23975430]
34. PLK1 (Serine/threonine-protein kinase PLK1) represses transcription of hsa-miR-200c [TransmiR; PMID 25505268]
35. PPARA (Peroxisome proliferator-activated receptor alpha) induces transcription of hsa-miR-200c [TransmiR; PMID 22100809]
36. SCAF11 (Protein SCAF11) represses transcription of hsa-miR-200c [TransmiR; PMID 18829540]
37. SIX1 (Homeobox protein SIX1) represses transcription of hsa-miR-200c [TransmiR; PMID 22286765]
38. SNAI1 (Zinc finger protein SNAI1) represses transcription of hsa-miR-200c [TransmiR; PMID 25178837]
39. SOX2 (Transcription factor SOX-2) represses transcription of hsa-miR-200c [TransmiR; PMID 24658157]
40. SP1 (Transcription factor Sp1) represses transcription of hsa-miR-200c [TransmiR; PMID 27550813]
41. SPRR2A (Small proline-rich protein 2A) represses transcription of hsa-miR-200c [TransmiR; PMID 24123265]
42. STAT3 (Signal transducer and activator of transcription 3) represses transcription of hsa-miR-200c [TransmiR; PMID 25840984]
43. TGFB1 (Transforming growth factor beta-1 proprotein) represses transcription of hsa-miR-200c [TransmiR; PMID 18698484]
44. TWIST1 (Twist-related protein 1) represses transcription of hsa-miR-200c [TransmiR; PMID 20473948]
45. UBE2I (SUMO-conjugating enzyme UBC9) represses transcription of hsa-miR-200c [TransmiR; PMID 25791170]